MNXR197160: reaction in the MetaNetX namespace

Reaction: lawsone = 1,4-dihydroxy-2-naphthoate
Not balanced or not checked.

The same reaction in each source database:
- MetaCyc RXN-9103: 1,4-dihydroxy-2-naphthoate => lawsone
